MDG1 (SGD:S000005117)
Organism: Saccharomyces cerevisiae S288C
Type: Gene Ontology causal activity model

Annotated activities:
- MDG1 acts in positive regulation of translation [PMID 40935076]
- MDG1 acts in pheromone response MAPK cascade [PMID 8914522]
- MDG1 has no recorded molecular function [GO_REF:0000015]
Other statements:
- MDG1 (located in cytoplasm) [PMID 22842922]
- MDG1 (located in nucleus) [PMID 22842922]
- MDG1 (located in plasma membrane) [PMID 22842922]
- MDG1 (located in plasma membrane) [PMID 8914522]